PIP4K2C (Homo sapiens): relations recorded in PhosphoSitePlus

PIP4K2C has its phosphorylation controlled by MTOR [PMID 24275569, 25372051].